MNXR193026: reaction in the MetaNetX namespace

Reaction: a [DNA]-nucleotide-3'-phosphoglycolaldehyde (MNXM1134909) + H2O (WATER) = glycolaldehyde phosphate (MNXM163401) + H(+) (MNXM1) + a [DNA]-3'-hydroxyl (MNXM728568)
Mass and charge balanced.
Compounds:
- a [DNA]-nucleotide-3'-phosphoglycolaldehyde (MNXM1134909; metacycM:a-DNA-nucleotide-3-phosphoglycolaldehyde), C7H10O10P2*2, charge -2, SMILES [*]OP(=O)([O-])OC[C@H]1O[C@@H]([*])C[C@@H]1OP(=O)([O-])OCC=O
- H2O (WATER; mnx:WATER), H2O, charge 0, SMILES [H]O[H]
- glycolaldehyde phosphate (MNXM163401; chebi:133927), C2H3O5P, charge -2, SMILES O=CCOP(=O)([O-])[O-]
- H(+) (MNXM1; mnx:PROTON), H, charge 1, SMILES [H+]
- a [DNA]-3'-hydroxyl (MNXM728568; metacycM:3-Hydroxy-Terminated-DNAs), C5H8O6P*2, charge -1, SMILES [*]OP(=O)([O-])OC[C@H]1O[C@@H]([*])C[C@@H]1O
EC numbers: 3.1.4

The same reaction in each source database:
- MetaCyc RXN-21304: a [DNA]-nucleotide-3'-phosphoglycolaldehyde + H2O => a [DNA]-3'-hydroxyl + glycolaldehyde phosphate + H+
